Pathway: Microbial metabolism in diverse environments (part 5 of 14)
KEGG reference pathway map01120

## Dimethylsulfoniopropionate (DMSP) degradation, demethylation pathway, DMSP => methanethiol (module M00990)
(4) 3-(Methylthio)acryloyl-CoA <=> Methanethiol + Acetaldehyde. Reaction R10936: 3-(Methylthio)acryloyl-CoA + 2 H2O <=> Acetaldehyde + Methanethiol + CoA + CO2 [EC 4.2.1.155]. Catalysed by (methylthio)acryloyl-CoA hydratase (dmdD, K20036).

## Methanogenesis, methanol => methane (module M00356)
(1) Methanol <=> 2-(Methylthio)ethanesulfonate. Reaction R09098: Methanol + Coenzyme M <=> 2-(Methylthio)ethanesulfonate + H2O [EC 2.1.1.246, 2.1.1.90]. Catalysed by methanol---5-hydroxybenzimidazolylcobamide Co-methyltransferase (mtaB, K04480); [methyl-Co(III) methanol/glycine betaine-specific corrinoid protein]:coenzyme M methyltransferase (mtaA, K14080); methanol corrinoid protein (mtaC, K14081).
(2) 2-(Methylthio)ethanesulfonate + Coenzyme B <=> Methane + Coenzyme M 7-mercaptoheptanoylthreonine-phosphate heterodisulfide. Reaction R04541 (mcrA, mcrB, mcrG), as in step 7 of module M00567.
(3) Coenzyme M 7-mercaptoheptanoylthreonine-phosphate heterodisulfide <=> Coenzyme B. Reaction R11931 (hdrA2, hdrB2, hdrC2, hdrA1, hdrB1, hdrC1), as in step 8 of module M00567. Alternatively: Reaction R04540 (hdrD, hdrE), as in step 8 of module M00567. Alternatively: Reaction R11928 (hdrA2, hdrB2, hdrC2), as in step 8 of module M00567. Alternatively: Reaction R11943 (hdrA2, hdrB2, hdrC2, mvhA, mvhD, mvhG), as in step 8 of module M00567. Alternatively: Reaction R11944 (fdhB, hdrA2, hdrB2, hdrC2, mvhD, fdhA), as in step 8 of module M00567.

## Carbazole degradation, carbazole => 2-oxopent-4-enoate + anthranilate (module M00544)
(1) Carbazole <=> 2'-Aminobiphenyl-2,3-diol. Reaction R05414: Carbazole + Oxygen + NADH + H+ <=> 2'-Aminobiphenyl-2,3-diol + NAD+ [EC 1.14.12.22]. Catalysed by carbazole 1,9a-dioxygenase (carAa, K15751); carbazole 1,9a-dioxygenase ferredoxin component (carAc, K15752); carbazole 1,9a-dioxygenase ferredoxin reductase component (carAd, K15753). Alternatively: Reaction R09512: Carbazole + NADPH + H+ + Oxygen <=> 2'-Aminobiphenyl-2,3-diol + NADP+ [EC 1.14.12.22]. Catalysed by carbazole 1,9a-dioxygenase (carAa, K15751); carbazole 1,9a-dioxygenase ferredoxin component (carAc, K15752); carbazole 1,9a-dioxygenase ferredoxin reductase component (carAd, K15753).
(2) 2'-Aminobiphenyl-2,3-diol <=> 2-Hydroxy-6-oxo-(2'-aminophenyl)-hexa-2,4-dienoate. Reaction R05415: 2'-Aminobiphenyl-2,3-diol + Oxygen <=> 2-Hydroxy-6-oxo-(2'-aminophenyl)-hexa-2,4-dienoate [EC 1.13.11.-]. Catalysed by 2'-aminobiphenyl-2,3-diol 1,2-dioxygenase, small subunit (carBa, K15754); 2'-aminobiphenyl-2,3-diol 1,2-dioxygenase, large subunit (carBb, K15755).
(3) 2-Hydroxy-6-oxo-(2'-aminophenyl)-hexa-2,4-dienoate <=> 2-Hydroxy-2,4-pentadienoate + Anthranilate. Reaction R05365: 2-Hydroxy-6-oxo-(2'-aminophenyl)-hexa-2,4-dienoate + H2O <=> 2-Hydroxy-2,4-pentadienoate + Anthranilate [EC 3.7.1.13]. Catalysed by 2-hydroxy-6-oxo-6-(2'-aminophenyl)hexa-2,4-dienoate hydrolase (carC, K15756).

## Cymene degradation, p-cymene => p-cumate (module M00419)
(1) p-Cymene <=> p-Cumic alcohol. Reaction R05266: p-Cymene + Oxygen + 2 Reduced ferredoxin + 2 H+ <=> p-Cumic alcohol + 2 Oxidized ferredoxin + H2O [EC 1.14.15.25]. Catalysed by p-cymene methyl-monooxygenase (cymAa, K10616); p-cymene methyl-monooxygenase electron transfer component (cymAb, K18293).
(2) p-Cumic alcohol <=> 4-Isopropylbenzaldehyde. Reaction R05232: p-Cumic alcohol + NAD+ <=> 4-Isopropylbenzaldehyde + NADH + H+. Catalysed by p-cumic alcohol dehydrogenase (cymB, K10617).
(3) 4-Isopropylbenzaldehyde <=> p-Cumate. Reaction R05235: 4-Isopropylbenzaldehyde + NAD+ + H2O <=> p-Cumate + NADH + H+ [EC 1.2.1.29]. Catalysed by p-cumic aldehyde dehydrogenase (cymC, K10618).

## Toluene degradation, toluene => benzoate (module M00538)
(1) Toluene <=> Benzyl alcohol. Reaction R02550: Benzyl alcohol + 2 Oxidized ferredoxin + H2O <=> Toluene + Oxygen + 2 Reduced ferredoxin + 2 H+ [EC 1.14.15.26, 1.14.13.-]. Catalysed by toluene methyl-monooxygenase (xylM, K15757); toluene methyl-monooxygenase electron transfer component (xylA, K15758); toluene monooxygenase system protein A (tmoA, tbuA1, K15760); toluene monooxygenase system protein B (tmoB, tbuU, K15761); toluene monooxygenase system ferredoxin subunit (tmoC, tbuB, K15762); toluene monooxygenase system protein D (tmoD, tbuV, K15763); toluene monooxygenase system protein E (tmoE, tbuA2, K15764); toluene monooxygenase electron transfer component (tmoF, tbuC, K15765).
(2) Benzyl alcohol <=> Benzaldehyde. Reaction R01763: Benzyl alcohol + NAD+ <=> Benzaldehyde + NADH + H+ [EC 1.1.1.90]. Catalysed by aryl-alcohol dehydrogenase (K00055).
(3) Benzaldehyde <=> Benzoate. Reaction R01419: Benzaldehyde + NAD+ + H2O <=> Benzoate + NADH + H+ [EC 1.2.1.28]. Catalysed by benzaldehyde dehydrogenase (NAD) (xylC, K00141).

## Phthalate degradation, phthalate => protocatechuate (module M00623)
(1) Phthalate <=> cis-4,5-Dihydroxycyclohexa-1(6),2-diene-1,2-dicarboxylate. Reaction R03630: Phthalate + Oxygen + NADH + H+ <=> cis-4,5-Dihydroxycyclohexa-1(6),2-diene-1,2-dicarboxylate + NAD+ [EC 1.14.12.7]. Catalysed by phthalate 4,5-dioxygenase (pht3, K18068); phthalate 4,5-dioxygenase reductase component (pht2, K18069).
(2) cis-4,5-Dihydroxycyclohexa-1(6),2-diene-1,2-dicarboxylate <=> 4,5-Dihydroxyphthalate. Reaction R05275: cis-4,5-Dihydroxycyclohexa-1(6),2-diene-1,2-dicarboxylate + NAD+ <=> 4,5-Dihydroxyphthalate + NADH + H+ [EC 1.3.1.64]. Catalysed by phthalate 4,5-cis-dihydrodiol dehydrogenase (pht4, K18067).
(3) 4,5-Dihydroxyphthalate <=> 3,4-Dihydroxybenzoate. Reaction R01635: 4,5-Dihydroxyphthalate <=> 3,4-Dihydroxybenzoate + CO2 [EC 4.1.1.55]. Catalysed by 4,5-dihydroxyphthalate decarboxylase (pht5, K04102).

## Phthalate degradation, phthalate => protocatechuate (module M00636)
(1) Phthalate <=> Phthalate 3,4-cis-dihydrodiol. Reaction R09227: Phthalate + Oxygen + NADH + H+ <=> Phthalate 3,4-cis-dihydrodiol + NAD+ [EC 1.14.12.-]. Catalysed by phthalate 3,4-dioxygenase subunit alpha (phtAa, K18251); phthalate 3,4-dioxygenase subunit beta (phtAb, K18252); phthalate 3,4-dioxygenase ferredoxin component (phtAc, K18253); phthalate 3,4-dioxygenase ferredoxin reductase component (phtAd, K18254).
(2) Phthalate 3,4-cis-dihydrodiol <=> 3,4-Dihydroxyphthalate. Reaction R09228: Phthalate 3,4-cis-dihydrodiol + NAD+ <=> 3,4-Dihydroxyphthalate + NADH + H+ [EC 1.3.1.-]. Catalysed by phthalate 3,4-cis-dihydrodiol dehydrogenase (phtB, K18255).
(3) 3,4-Dihydroxyphthalate <=> 3,4-Dihydroxybenzoate. Reaction R01634: 3,4-Dihydroxyphthalate <=> 3,4-Dihydroxybenzoate + CO2 [EC 4.1.1.69]. Catalysed by 3,4-dihydroxyphthalate decarboxylase (phtC, K18256).

## Complete nitrification, comammox, ammonia => nitrite => nitrate (module M00804)
(1) Ammonia <=> Hydroxylamine. Reaction R00148: Ammonia + Oxygen + Ubiquinol <=> Hydroxylamine + H2O + Ubiquinone [EC 1.14.99.39]. Catalysed by methane/ammonia monooxygenase subunit B (pmoB-amoB, K10945); methane/ammonia monooxygenase subunit C (pmoC-amoC, K10946); ammonia monooxygenase subunit A (amoA, K28504).
(2) Hydroxylamine <=> Nitrite. Reaction R10164: Hydroxylamine + H2O + 4 Ferricytochrome c <=> Nitrite + 4 Ferrocytochrome c + 5 H+ [EC 1.7.2.6]. Catalysed by hydroxylamine dehydrogenase (hao, K10535).
(3) Nitrite <=> Nitrate. Reaction R00798: Nitrite + Acceptor + H2O <=> Nitrate + Reduced acceptor [EC 1.7.99.-]. Catalysed by assimilatory nitrate reductase electron transfer subunit (nasB, K00360); nitrate reductase / nitrite oxidoreductase, alpha subunit (narG, narZ, K00370); nitrate reductase / nitrite oxidoreductase, beta subunit (narH, narY, K00371); assimilatory nitrate reductase catalytic subunit (nasC, nasA, K00372); nitrate reductase gamma subunit (narI, narV, K00374); nitrate reductase (cytochrome) (napA, K02567); nitrate reductase (cytochrome), electron transfer subunit (napB, K02568).

## Anammox, nitrite + ammonia => nitrogen (module M00973)
(1) Nitrite <=> Nitric oxide. Reaction R00783: Nitric oxide + H2O + Ferricytochrome c <=> Nitrite + Ferrocytochrome c + H+ [EC 1.7.2.1]. Catalysed by nitrite reductase (NO-forming) (nirK, K00368); nitrite reductase (NO-forming) / hydroxylamine reductase (nirS, K15864). Alternatively: Reaction R00785: Nitric oxide + H2O + Oxidized azurin <=> Nitrite + Reduced azurin + H+ [EC 1.7.2.1]. Catalysed by nitrite reductase (NO-forming) (nirK, K00368); nitrite reductase (NO-forming) / hydroxylamine reductase (nirS, K15864).
(2) Nitric oxide + Ammonia <=> Hydrazine. Reaction R09799: Nitric oxide + Ammonia + 3 Ferrocytochrome c <=> Hydrazine + H2O + 3 Ferricytochrome c [EC 1.7.2.7]. Catalysed by hydrazine synthase subunit (K20932); hydrazine synthase subunit (K20933); hydrazine synthase subunit (K20934).
(3) Hydrazine <=> Nitrogen. Reaction R07174: Hydrazine + 4 Ferricytochrome c <=> Nitrogen + 4 Ferrocytochrome c [EC 1.7.2.8]. Catalysed by hydrazine dehydrogenase (hdh, K20935).

## Dimethylsulfoniopropionate (DMSP) degradation, cleavage pathway, DMSP => acetyl-CoA (module M00991)
(1) S,S-Dimethyl-beta-propiothetin <=> Dimethyl sulfide + 3-Hydroxypropanoate. Reaction R13452: S,S-Dimethyl-beta-propiothetin + H2O <=> Dimethyl sulfide + 3-Hydroxypropanoate. Catalysed by DMSP lyase (dddD, K28073).
(2) 3-Hydroxypropanoate <=> 3-Oxopropanoate. Reaction R13457 (dddA, dddB), as in step 4 of module M00992.
(3) 3-Oxopropanoate <=> Acetyl-CoA. Reaction R00705 (mmsA), as in step 5 of module M00992. Alternatively: Reaction R00706 (mmsA), as in step 5 of module M00992.

## Benzene degradation, benzene => catechol (module M00548)
(1) Benzene <=> Phenol. Reaction R10042: Benzene + Oxygen + NADH + H+ <=> Phenol + NAD+ + H2O [EC 1.14.13.244]. Catalysed by phenol/toluene 2-monooxygenase (NADH) P3/A3 (dmpN, poxD, K16242); phenol/toluene 2-monooxygenase (NADH) P1/A1 (dmpL, poxB, K16243); phenol/toluene 2-monooxygenase (NADH) P2/A2 (dmpM, poxC, K16244); phenol/toluene 2-monooxygenase (NADH) P4/A4 (dmpO, poxE, K16245); phenol/toluene 2-monooxygenase (NADH) P5/A5 (dmpP, poxF, K16246); phenol/toluene 2-monooxygenase (NADH) P0/A0 (dmpK, poxA, K16249).
(2) Phenol <=> Catechol. Reaction R10043: Phenol + Oxygen + NADH + H+ <=> Catechol + NAD+ + H2O [EC 1.14.13.244]. Catalysed by phenol/toluene 2-monooxygenase (NADH) P3/A3 (dmpN, poxD, K16242); phenol/toluene 2-monooxygenase (NADH) P1/A1 (dmpL, poxB, K16243); phenol/toluene 2-monooxygenase (NADH) P2/A2 (dmpM, poxC, K16244); phenol/toluene 2-monooxygenase (NADH) P4/A4 (dmpO, poxE, K16245); phenol/toluene 2-monooxygenase (NADH) P5/A5 (dmpP, poxF, K16246); phenol/toluene 2-monooxygenase (NADH) P0/A0 (dmpK, poxA, K16249).

## Acetyl-CoA pathway, CO2 => acetyl-CoA (module M00422)
(1) CO2 <=> CO. Reaction R07157 (cdhA, cdhB, cooF, cooS), as in step 1 of module M00377.
(2) CO <=> Acetyl-CoA. Reaction R09096 (cdhC, cdhD, cdhE), as in step 3 of module M00357. Alternatively: Reaction R10219: Acetyl-CoA + Tetrahydrosarcinapterin <=> CoA + 5-Methyl-H4SPT + CO. Catalysed by acetyl-CoA decarbonylase/synthase, CODH/ACS complex subunit beta (cdhC, K00193); acetyl-CoA decarbonylase/synthase, CODH/ACS complex subunit delta (cdhD, acsD, K00194); acetyl-CoA decarbonylase/synthase, CODH/ACS complex subunit gamma (cdhE, acsC, K00197).

## Assimilatory nitrate reduction, nitrate => ammonia (module M00531)
(1) Nitrate <=> Nitrite. Reaction R00791: Nitrite + H2O + 2 Oxidized ferredoxin <=> Nitrate + 2 Reduced ferredoxin [EC 1.7.7.2]. Catalysed by ferredoxin-nitrate reductase (narB, K00367). Alternatively: Reaction R00794: Nitrite + NAD+ + H2O <=> Nitrate + NADH + H+ [EC 1.7.1.1, 1.7.1.2]. Catalysed by nitrate reductase (NAD(P)H) (NR, K10534). Alternatively: Reaction R00796: Nitrite + NADP+ + H2O <=> Nitrate + NADPH + H+ [EC 1.7.1.2, 1.7.1.3]. Catalysed by nitrate reductase (NAD(P)H) (NR, K10534). Alternatively: Reaction R00798 (nasB, narG, narH, nasC, narI, napA, napB), as in step 3 of module M00804.
(2) Nitrite <=> Ammonia. Reaction R00790: Ammonia + 2 H2O + 6 Oxidized ferredoxin <=> Nitrite + 6 Reduced ferredoxin + 6 H+ [EC 1.7.7.1]. Catalysed by ferredoxin-nitrite reductase (nirA, K00366). Alternatively: Reaction R00787: Ammonia + 3 NAD+ + 2 H2O <=> Nitrite + 3 NADH + 3 H+ [EC 1.7.1.15, 1.7.1.4]. Catalysed by nitrite reductase [NAD(P)H] (nasB, K00361); nitrite reductase (NADH) large subunit (nirB, K00362); nitrite reductase (NADH) small subunit (nirD, K00363); nitrite reductase (NAD(P)H) (NIT-6, K17877); nitrite reductase [NAD(P)H] small subunit (nasE, K26138); nitrite reductase [NAD(P)H] large subunit (nasD, nasB, K26139). Alternatively: Reaction R00789: Ammonia + 3 NADP+ + 2 H2O <=> Nitrite + 3 NADPH + 3 H+ [EC 1.7.1.4]. Catalysed by nitrite reductase [NAD(P)H] (nasB, K00361); nitrite reductase (NAD(P)H) (NIT-6, K17877); nitrite reductase [NAD(P)H] small subunit (nasE, K26138); nitrite reductase [NAD(P)H] large subunit (nasD, nasB, K26139).

## Dissimilatory nitrate reduction, nitrate => ammonia (module M00530)
(1) Nitrate => Nitrite. Reaction R00798 (nasB, narG, narH, nasC, narI, napA, napB), as in step 3 of module M00804. Alternatively: Reaction R09497: Nitrate + Hydroquinone <=> Nitrite + Quinone + H2O [EC 1.7.5.1]. Catalysed by nitrate reductase / nitrite oxidoreductase, alpha subunit (narG, narZ, K00370); nitrate reductase / nitrite oxidoreductase, beta subunit (narH, narY, K00371); nitrate reductase gamma subunit (narI, narV, K00374). Alternatively: Reaction R03071: 2 Ferrocytochrome + Nitrate <=> 2 Ferricytochrome + Nitrite + H2O [EC 1.9.6.1]. Catalysed by nitrate reductase (cytochrome) (napA, K02567).
(2) Nitrite <=> Ammonia. Reaction R00787 (nasB, nirB, nirD, NIT-6, nasE, nasD), as in step 2 of module M00531. Alternatively: Reaction R05712: Ammonia + 2 H2O + 6 Ferricytochrome c <=> Nitrite + 6 Ferrocytochrome c + 6 H+ [EC 1.7.2.2]. Catalysed by nitrite reductase (cytochrome c-552) (nrfA, K03385); cytochrome c nitrite reductase small subunit (nrfH, K15876).

## Terephthalate degradation, terephthalate => 3,4-dihydroxybenzoate (module M00624)
(1) Terephthalate <=> (3S,4R)-3,4-Dihydroxycyclohexa-1,5-diene-1,4-dicarboxylate. Reaction R05148: Terephthalate + Oxygen + NADH + H+ <=> (3S,4R)-3,4-Dihydroxycyclohexa-1,5-diene-1,4-dicarboxylate + NAD+ [EC 1.14.12.15]. Catalysed by terephthalate 1,2-dioxygenase oxygenase component alpha subunit (tphA2, K18074); terephthalate 1,2-dioxygenase oxygenase component beta subunit (tphA3, K18075); terephthalate 1,2-dioxygenase reductase component (tphA1, K18077).
(2) (3S,4R)-3,4-Dihydroxycyclohexa-1,5-diene-1,4-dicarboxylate <=> 3,4-Dihydroxybenzoate. Reaction R01633: (3S,4R)-3,4-Dihydroxycyclohexa-1,5-diene-1,4-dicarboxylate + NAD+ <=> 3,4-Dihydroxybenzoate + CO2 + NADH + H+ [EC 1.3.1.53]. Catalysed by 1,2-dihydroxy-3,5-cyclohexadiene-1,4-dicarboxylate dehydrogenase (tphB, K18076).

## Methane oxidation, methanotroph, methane => formaldehyde (module M00174)
(1) Methane <=> Methanol. Reaction R01142: Methane + Oxygen + NADH + H+ <=> Methanol + NAD+ + H2O [EC 1.14.13.25]. Catalysed by methane monooxygenase component A alpha chain (mmoX, K16157); methane monooxygenase component A beta chain (mmoY, K16158); methane monooxygenase component A gamma chain (mmoZ, K16159); methane monooxygenase regulatory protein B (mmoB, K16160); methane monooxygenase component C (mmoC, K16161); methane monooxygenase component D (mmoD, K16162). Alternatively: Reaction R09518: Methane + Hydroquinone + Oxygen <=> Methanol + Quinone + H2O [EC 1.14.18.3]. Catalysed by methane monooxygenase subunit A (pmoA, K10944); methane/ammonia monooxygenase subunit B (pmoB-amoB, K10945); methane/ammonia monooxygenase subunit C (pmoC-amoC, K10946).
(2) Methanol <=> Formaldehyde. Reaction R01146: Methanol + 2 Ferricytochrome cL <=> Formaldehyde + 2 Ferrocytochrome cL + 2 H+ [EC 1.1.2.10, 1.1.2.7]. Catalysed by methanol dehydrogenase (cytochrome c) subunit 1 (mdh1, mxaF, K14028); methanol dehydrogenase (cytochrome c) subunit 2 (mdh2, mxaI, K14029); lanthanide-dependent methanol dehydrogenase (xoxF, K23995).

## Sulfur oxidation, tetrathionate intermediate (S4I) pathway, thiosulfate => sulfur + sulfate + thiosulfate (module M00984)
(1) Thiosulfate <=> Tetrathionate. Reaction R07177: 2 Thiosulfate + Decylubiquinone <=> Tetrathionate + Decylubiquinol [EC 1.8.5.2]. Catalysed by thiosulfate dehydrogenase (quinone) (doxDA, K05908); thiosulfate dehydrogenase (quinone) small subunit (doxA, K16936); thiosulfate dehydrogenase (quinone) large subunit (doxD, K16937). Alternatively: Reaction R00029: 2 Thiosulfate + 2 Ferricytochrome c <=> Tetrathionate + 2 Ferrocytochrome c [EC 1.8.2.2]. Catalysed by thiosulfate dehydrogenase (tsdA, K19713).
(2) Tetrathionate <=> Sulfur + Thiosulfate + Sulfate. Reaction R13400: Tetrathionate + H2O <=> Thiosulfate + Sulfur + Sulfate + H+ [EC 3.12.1.-]. Catalysed by tetrathionate hydrolase (tetH, K27925).

## Dimethylsulfoniopropionate (DMSP) degradation, cleavage pathway, DMSP => propionyl-CoA (module M00993)
(1) S,S-Dimethyl-beta-propiothetin <=> Dimethyl sulfide + Propenoyl-CoA. Reaction R13453: S,S-Dimethyl-beta-propiothetin + ATP + CoA <=> Dimethyl sulfide + Propenoyl-CoA + ADP + Orthophosphate. Catalysed by DMSP lyase (dddX, K28072).
(2) Propenoyl-CoA <=> Dimethyl sulfide + Propanoyl-CoA. Reaction R00919 (acrylyl-CoA reductase (NADPH) / 3-hydroxypropionyl-CoA dehydratase / 3-hydroxypropionyl-CoA synthetase, acryloyl-coenzyme A reductase, acuI), as in step 6 of module M00376.

## Sulfur oxidation, SOX system, thiosulfate => sulfate (module M00595)
(1) Thiosulfate <=> Sulfate. Reaction R10151: Thiosulfate + 5 H2O + 8 Ferricytochrome c <=> 2 Sulfate + 8 Ferrocytochrome c + 10 H+. Catalysed by L-cysteine S-thiosulfotransferase (soxA, K17222); L-cysteine S-thiosulfotransferase (soxX, K17223); S-sulfosulfanyl-L-cysteine sulfohydrolase (soxB, K17224); sulfane dehydrogenase subunit SoxC (soxC, K17225); sulfur-oxidizing protein SoxY (soxY, K17226); sulfur-oxidizing protein SoxZ (soxZ, K17227); S-disulfanyl-L-cysteine oxidoreductase SoxD (soxD, K22622).

## Anthranilate degradation, anthranilate => catechol (module M00637)
(1) Anthranilate <=> Catechol. Reaction R00823: Anthranilate + Oxygen + NADH + H+ <=> Catechol + Ammonia + CO2 + NAD+ [EC 1.14.12.1]. Catalysed by anthranilate 1,2-dioxygenase (deaminating, decarboxylating) large subunit (antA, K05599); anthranilate 1,2-dioxygenase (deaminating, decarboxylating) small subunit (antB, K05600); anthranilate 1,2-dioxygenase reductase component (antC, K11311); anthranilate 1,2-dioxygenase large subunit (andAc, K16319); anthranilate 1,2-dioxygenase small subunit (andAd, K16320); anthranilate 1,2-dioxygenase ferredoxin component (andAb, K18248); anthranilate 1,2-dioxygenase ferredoxin reductase component (andAa, K18249). Alternatively: Reaction R00825: Anthranilate + Oxygen + NADPH + H+ <=> Catechol + Ammonia + CO2 + NADP+ [EC 1.14.12.1]. Catalysed by anthranilate 1,2-dioxygenase (deaminating, decarboxylating) large subunit (antA, K05599); anthranilate 1,2-dioxygenase (deaminating, decarboxylating) small subunit (antB, K05600); anthranilate 1,2-dioxygenase reductase component (antC, K11311); anthranilate 1,2-dioxygenase large subunit (andAc, K16319); anthranilate 1,2-dioxygenase small subunit (andAd, K16320); anthranilate 1,2-dioxygenase ferredoxin component (andAb, K18248); anthranilate 1,2-dioxygenase ferredoxin reductase component (andAa, K18249).

## Salicylate degradation, salicylate => gentisate (module M00638)
(1) Salicylate <=> 2,5-Dihydroxybenzoate. Reaction R07709: Salicylate + NADH + Oxygen + H+ <=> 2,5-Dihydroxybenzoate + NAD+ + H2O [EC 1.14.13.172]. Catalysed by naphthalene 1,2-dioxygenase ferredoxin component (nahAb, nagAb, K14578); naphthalene 1,2-dioxygenase ferredoxin reductase component (nahAa, nagAa, K14581); salicylate 5-hydroxylase large subunit (nagG, K18242); salicylate 5-hydroxylase small subunit (nagH, K18243). Alternatively: Reaction R07710: Salicylate + NADPH + Oxygen + H+ <=> 2,5-Dihydroxybenzoate + NADP+ + H2O [EC 1.14.13.172]. Catalysed by naphthalene 1,2-dioxygenase ferredoxin component (nahAb, nagAb, K14578); naphthalene 1,2-dioxygenase ferredoxin reductase component (nahAa, nagAa, K14581); salicylate 5-hydroxylase large subunit (nagG, K18242); salicylate 5-hydroxylase small subunit (nagH, K18243).

## Sulfide oxidation, sulfide => sulfur (module M00985)
(1) Hydrogen sulfide <=> Sulfur. Reaction R09499: Hydrogen sulfide + 2 Ferricytochrome c <=> Sulfur + 2 Ferrocytochrome c + 2 H+ [EC 1.8.2.3]. Catalysed by sulfide dehydrogenase [flavocytochrome c] flavoprotein chain (fccB, K17229); cytochrome subunit of sulfide dehydrogenase (fccA, K17230).

## Sulfur reduction, sulfur => sulfide (module M00986)
(1) Sulfur <=> Hydrogen sulfide. Reaction R03533: Sulfur + Reduced acceptor <=> Hydrogen sulfide + Acceptor. Catalysed by sulfur reductase molybdopterin subunit (sreA, K17219); sulfur reductase FeS subunit (sreB, K17220); sulfur reductase membrane anchor (sreC, K17221).

## Methylcitrate cycle (module M00982)
(1) Oxaloacetate + Propanoyl-CoA <=> 2-Methylcitrate. Reaction R00931: 2-Methylcitrate + CoA <=> Propanoyl-CoA + Oxaloacetate + H2O [EC 2.3.3.5]. Catalysed by 2-methylcitrate synthase (prpC, K01659); 2-methylcitrate synthase (MCSA, K27797).
(2) 2-Methylcitrate <=> 2-Methyl-trans-aconitate. Reaction R11263: 2-Methylcitrate <=> 2-Methyl-trans-aconitate + H2O [EC 4.2.1.117]. Catalysed by 2-methylcitrate dehydratase (2-methyl-trans-aconitate forming) (acnD, K20455).
(3) Reaction R11264: 2-Methyl-trans-aconitate <=> (Z)-But-2-ene-1,2,3-tricarboxylate [EC 5.3.3.-]. Catalysed by 2-methylaconitate isomerase (prpF, K09788).
Alternative to steps 2-3: 2-Methylcitrate <=> (Z)-But-2-ene-1,2,3-tricarboxylate. Reaction R04424: 2-Methylcitrate <=> (Z)-But-2-ene-1,2,3-tricarboxylate + H2O [EC 4.2.1.79]. Catalysed by 2-methylcitrate dehydratase (prpD, K01720).
(4) (Z)-But-2-ene-1,2,3-tricarboxylate <=> (2S,3R)-3-Hydroxybutane-1,2,3-tricarboxylate. Reaction R04425: (2S,3R)-3-Hydroxybutane-1,2,3-tricarboxylate <=> (Z)-But-2-ene-1,2,3-tricarboxylate + H2O [EC 4.2.1.99]. Catalysed by aconitate hydratase 2 / 2-methylisocitrate dehydratase (acnB, K01682); aconitate hydratase A / 2-methylisocitrate dehydratase (acnA, K27802).
(5) (2S,3R)-3-Hydroxybutane-1,2,3-tricarboxylate <=> Succinate. Reaction R00409: (2S,3R)-3-Hydroxybutane-1,2,3-tricarboxylate <=> Pyruvate + Succinate [EC 4.1.3.30]. Catalysed by isocitrate/methylisocitrate lyase (ICL, aceA, K01637); methylisocitrate lyase (prpB, K03417).
(6) Succinate <=> Fumarate. Reaction R02164 (frdA, SDHA, SDHB, SDHC, SDHD, sdhA, sdhB, sdhC, sdhD, frdB, frdC, frdD, SDH4), as in step 11 of module M00376.
(7) Fumarate <=> (S)-Malate. Reaction R01082 (fumD, fumA, fumB, fumC, fumE), as in step 12 of module M00376.
(8) (S)-Malate <=> Oxaloacetate. Reaction R00342 (mdh, MDH1, MDH2), as in step 4 of module M00173. Alternatively: Reaction R00361: (S)-Malate + Quinone <=> Oxaloacetate + Hydroquinone [EC 1.1.5.4]. Catalysed by malate dehydrogenase (quinone) (mqo, K00116).

## Denitrification, nitrate => nitrogen (module M00529)
(1) Nitrate <=> Nitrite. Reaction R00798 (nasB, narG, narH, nasC, narI, napA, napB), as in step 3 of module M00804.
Alternative to step 1: Nitrate => Nitrite. Reaction R03071 (napA), as in step 1 of module M00530.
(2) Nitrite <=> Nitric oxide. Reaction R00783 (nirK, nirS), as in step 1 of module M00973. Alternatively: Reaction R00785 (nirK, nirS), as in step 1 of module M00973.
(3) Nitric oxide <=> Nitrous oxide. Reaction R00294: 2 Nitric oxide + 2 Ferrocytochrome c + 2 H+ <=> Nitrous oxide + 2 Ferricytochrome c + H2O [EC 1.7.2.5]. Catalysed by nitric oxide reductase subunit C (norC, K02305); nitric oxide reductase subunit B (norB, K04561).
(4) Nitrous oxide <=> Nitrogen. Reaction R02804: Nitrogen + 2 Ferricytochrome c + H2O <=> Nitrous oxide + 2 Ferrocytochrome c + 2 H+ [EC 1.7.2.4]. Catalysed by nitrous-oxide reductase (nosZ, K00376).

## Galacturonate degradation, fungi, galacturonate => glycerol (module M00630)
(1) D-Galacturonate <=> L-Galactonate. Reaction R07676: L-Galactonate + NADP+ <=> D-Galacturonate + NADPH + H+ [EC 1.1.1.365, 1.1.1.-]. Catalysed by D-galacturonate reductase (GAAA, K18106); D-galacturonate reductase (gar1, K19634). Alternatively: Reaction R10565: L-Galactonate + NAD+ <=> D-Galacturonate + NADH + H+ [EC 1.1.1.-]. Catalysed by D-galacturonate reductase (GAAA, K18106).
(2) L-Galactonate <=> 2-Dehydro-3-deoxy-L-galactonate. Reaction R10532: L-Galactonate <=> 2-Dehydro-3-deoxy-L-galactonate + H2O [EC 4.2.1.146]. Catalysed by L-galactonate dehydratase (GAAB, LGD1, K18102).
(3) 2-Dehydro-3-deoxy-L-galactonate <=> L-Glyceraldehyde. Reaction R10550: 2-Dehydro-3-deoxy-L-galactonate <=> Pyruvate + L-Glyceraldehyde [EC 4.1.2.54]. Catalysed by L-threo-3-deoxy-hexylosonate aldolase (GAAC, LGA1, K18103).
(4) L-Glyceraldehyde <=> Glycerol. Reaction R10563: L-Glyceraldehyde + NADPH + H+ <=> Glycerol + NADP+ [EC 1.1.1.372]. Catalysed by L-glyceraldehyde reductase (GAAD, K18107).

## Further reactions
3-Oxopropanoate <=> Acetaldehyde. Reaction R06973: 3-Oxopropanoate <=> Acetaldehyde + CO2 [EC 4.2.1.155, 4.1.1.-]. Catalysed by malonate semialdehyde decarboxylase (msaD, K14422).
Acetaldehyde <=> Acetate. Reaction R00710: Acetaldehyde + NAD+ + H2O <=> Acetate + NADH + H+ [EC 1.2.1.3, 1.2.1.5]. Catalysed by aldehyde dehydrogenase (NAD+) (ALDH, K00128); aldehyde dehydrogenase family 9 member A1 (ALDH9A1, K00149); aldehyde dehydrogenase family 7 member A1 (ALDH7A1, K14085); alcohol / (R,R)-butanediol / aldehyde dehydrogenase (adh, K28615).
Acetate <=> Acetyl-CoA. Reaction R00229: ATP + Acetate + CoA <=> ADP + Acetyl-CoA + Orthophosphate [EC 6.2.1.13]. Catalysed by acetate---CoA ligase (ADP-forming) subunit alpha (acdA, K01905); acetate---CoA ligase (ADP-forming) subunit beta (acdB, K22224); acetate---CoA ligase (ADP-forming) (acdAB, K24012).
Acetaldehyde <=> Acetate. Reaction R00711: Acetaldehyde + NADP+ + H2O <=> Acetate + NADPH + H+ [EC 1.2.1.4, 1.2.1.5, 1.2.1.-]. Catalysed by aldehyde dehydrogenase (NAD(P)+) (ALDH3, K00129); aldehyde dehydrogenase (aldB, K00138).
Acetaldehyde <=> Acetylene. Reaction R05380: Acetaldehyde <=> Acetylene + H2O [EC 4.2.1.112]. Catalysed by acetylene hydratase (ahy, K20625).
Acetylene <=> Ethylene. Reaction R05496: Acetylene + Reduced ferredoxin + 2 H+ + ATP + H2O <=> Ethylene + Oxidized ferredoxin + ADP + Orthophosphate [EC 1.18.6.1]. Catalysed by nitrogenase delta subunit (anfG, K00531); nitrogenase molybdenum-iron protein alpha chain (nifD, K02586); nitrogenase iron protein NifH (nifH, K02588); nitrogenase molybdenum-iron protein beta chain (nifK, K02591).
Ethylene <=> Ethylene oxide. Reaction R05444: Ethylene + Oxygen + NADH + H+ <=> Ethylene oxide + NAD+ + H2O [EC 1.14.13.69]. Catalysed by alkene monooxygenase alpha subunit (etnC, K22353); alkene monooxygenase beta subunit (etnA, K22354); alkene monooxygenase coupling protein (etnB, K22355); alkene monooxygenase reductase (etnD, K22356); alkene monooxygenase alpha subunit (amoA, K22357); alkene monooxygenase beta subunit (amoE, K22358); alkene monooxygenase gamma subunit (amoB, K22359); alkene monooxygenase ferredoxin subunit (amoC, K22360); alkene monooxygenase effector subunit (amoD, K22361); alkene monooxygenase ferredoxin reductase component (amoF, K22362).
Ethylene oxide <=> Ethylene glycol. Reaction R05842: Ethylene oxide + H2O <=> Ethylene glycol [EC 3.3.2.10]. Catalysed by soluble epoxide hydrolase / lipid-phosphate phosphatase (EPHX2, K08726).
Ethylene glycol <=> Glycolaldehyde. Reaction R01781: Ethylene glycol + NAD+ <=> Glycolaldehyde + NADH + H+ [EC 1.1.1.77, 1.1.1.-]. Catalysed by lactaldehyde reductase (fucO, K00048); glycolaldehyde reductase (K26209).
Glycolaldehyde <=> Glycolate. Reaction R01333: Glycolaldehyde + NAD+ + H2O <=> Glycolate + NADH + H+ [EC 1.2.1.21]. Catalysed by lactaldehyde dehydrogenase / glycolaldehyde dehydrogenase (aldA, K07248).
Glycolate <=> Glyoxylate. Reaction R00465: Glycolate + NADP+ <=> Glyoxylate + NADPH + H+ [EC 1.1.1.79]. Catalysed by glyoxylate/hydroxypyruvate reductase (GRHPR, K00049); glyoxylate/hydroxypyruvate/2-ketogluconate reductase (ghrB, K00090); glyoxylate/hydroxypyruvate reductase (ghrA, K12972); glyoxylate/hydroxypyruvate reductase (HPR2_3, K15919); glyoxylate/succinic semialdehyde reductase (GLYR, K18121).
Glycolate <=> Glyoxylate. Reaction R00475: Glycolate + Oxygen <=> Glyoxylate + Hydrogen peroxide [EC 1.1.3.15]. Catalysed by glycolate dehydrogenase FAD-linked subunit (glcD, K00104); glycolate dehydrogenase FAD-binding subunit (glcE, K11472); glycolate dehydrogenase iron-sulfur subunit (glcF, K11473); (S)-2-hydroxy-acid oxidase (HAO, K11517).
Glycolate <=> Glyoxylate. Reaction R00476: Glycolate + Acceptor <=> Glyoxylate + Reduced acceptor [EC 1.1.99.14]. Catalysed by glycolate dehydrogenase FAD-linked subunit (glcD, K00104); glycolate dehydrogenase FAD-binding subunit (glcE, K11472); glycolate dehydrogenase iron-sulfur subunit (glcF, K11473).
Glycolate <=> Glyoxylate. Reaction R00717: Glycolate + NAD+ <=> Glyoxylate + NADH + H+ [EC 1.1.1.26, 1.1.1.29]. Catalysed by glyoxylate reductase (gyaR, GOR1, K00015); glycerate dehydrogenase (hprA, K00018); glycerate dehydrogenase (HPR1, K15893).
Ethylene oxide <=> 2-Hydroxyethyl-CoM. Reaction R11897: Ethylene oxide + Coenzyme M <=> 2-Hydroxyethyl-CoM [EC 4.4.1.23]. Catalysed by 2-hydroxypropyl-CoM lyase (etnE, K22363).
3-Hydroxypropanoate <=> 3-Oxopropanoate. Reaction R01608: 3-Hydroxypropanoate + NAD+ <=> 3-Oxopropanoate + NADH + H+ [EC 1.1.1.59]. Catalysed by 3-hydroxyisobutyrate/3-hydroxypropionate dehydrogenase (HPD1, K23146).
3-Hydroxypropionyl-CoA <=> 3-Hydroxypropanoate. Reaction R03157: 3-Hydroxypropionyl-CoA + Orthophosphate + ADP <=> 3-Hydroxypropanoate + CoA + ATP [EC 6.2.1.-]. Catalysed by 3-hydroxypropionyl-CoA synthetase (ADP-forming) (K18594).
Propanoyl-CoA <=> Propenoyl-CoA. Reaction R10161: Propanoyl-CoA + NAD+ <=> Propenoyl-CoA + NADH + H+ [EC 1.3.1.95]. Catalysed by acrylyl-CoA reductase (NADH) (acrC, K20143).
Succinate <=> Succinyl-CoA. Reaction R00727: ITP + Succinate + CoA <=> IDP + Orthophosphate + Succinyl-CoA [EC 6.2.1.4]. Catalysed by succinyl-CoA synthetase alpha subunit (LSC1, K01899); succinyl-CoA synthetase beta subunit (LSC2, K01900).
Succinate + 2-Hydroxy-2,4-pentadienoate <=> 2-Hydroxy-6-oxonona-2,4-diene-1,9-dioate. Reaction R02603: 2-Hydroxy-2,4-pentadienoate + Succinate <=> 2-Hydroxy-6-oxonona-2,4-diene-1,9-dioate + H2O [EC 3.7.1.14]. Catalysed by 2-hydroxy-6-oxonona-2,4-dienedioate hydrolase (mhpC, K05714).
Succinate <=> Succinyl-CoA. Reaction R10343: Succinyl-CoA + Acetate <=> Acetyl-CoA + Succinate [EC 2.8.3.18]. Catalysed by succinyl-CoA:acetate CoA-transferase (aarC, cat1, K18118).
